Lymphotoxin Signaling in Immune Homeostasis and the Control of Microorganisms
Lymphotoxin Signaling in Immune Homeostasis and the Control of Microorganisms. Vaibhav Upadhyay, et al. Nat Rev Immunol. ;13(4):270-279. PMC3900493, F4

a|During Citrobacter rodentium infection, the lymphotoxin (LT) pathway is part of an innate feedback loop in which retinoic acid receptor related orphan receptor γt(RORγt) innate lymphoid cells (ILCs)induce interleukin 12(IL 12) and IL 23production by local dendritic cells (DCs) via the LT pathway,. In response to IL 23, these ILCs produce IL 22, which promotes gut epithelial cells to produce antimicrobial peptides, such as RegIIIβ and RegIIIγ. These antimicrobial peptides have direct killing functions on C. rodentium and members of the commensal microbiota. LT dependent interactions between ILCs and stromal cells can also support the formation of isolated lymphoid follicles (ILFs) during infections. b | In response to a high fat diet, LT signalling is increased within the colon (V.U. and Y. X.F., unpublished observations) and this increases IL 23 and IL 22 production. This then induces the production of antibacterial proteins, which are essential for the clearance of some microorganisms (such as segmented filamentous bacteria (SFB)) in response to high fat diet administration and which contribute to the alteration of the microbiota, which in turn confers greater weight gain. IL 22R, interleukin 22 receptor; LTβR, LTβ receptor.

Possible Homo sapiens genes, matched automatically to the figure's text: CACNA1E, LTBR, LTA, IL12B, IL23A, CCL27, FOXK2, IL22, IL12A, ITGAX
